Relations of Homo sapiens MATR3 in Comparative Toxicogenomics Database, through Pathway Commons
Gene-to-gene relations here were derived automatically, often by joining two papers through a shared chemical. They need not mean that one gene acts on the other.

MATR3 has its expression controlled by ESR2 [PMID 20884965]; NOG [PMID 27188386].
MATR3 has its state changed by ABCB1 [PMID 25728017, 28903495]; ALAD [PMID 16341691, 19515364, 20510440, 28903495, 30025905, 30081045]; ALDH2 [PMID 28212632, 28903495]; BACH1 [PMID 28903495, 36096218]; GCLM [PMID 25728017, 28903495]; GSTT1 [PMID 25728017, 28903495]; HECTD4 [PMID 28212632, 28903495]; MT2A [PMID 22005883, 28903495]; MYL2 [PMID 28212632, 28903495]; OGA; SLC11A2 [PMID 25483413, 28903495]; SLC4A7 [PMID 17687451, 28903495]; STIM1 [PMID 24953315, 28903495]; TRPC1 [PMID 24953315, 28903495]; VDR [PMID 19515364, 20692022, 23433214, 28903495].
MATR3 is affected by (-)-demecolcine [PMID 23649840]; 17beta-estradiol [PMID 16514628]; 2-methylcholine [PMID 21179406]; 3',5'-cyclic UMP; FR900359 [PMID 37730182]; Vincristine [PMID 23649840]; acrolein [PMID 32699268]; afimoxifene [PMID 16514628]; aflatoxin B1 [PMID 27153756]; all-trans-retinoic acid [PMID 21934132]; alpha-pinene [PMID 32699268]; benzo[a]pyrene [PMID 20106945, 21632981, 27901495]; benzo[a]pyrene diol epoxide I [PMID 20018196]; bisphenol A [PMID 34186270]; bisphenol F [PMID 34186270]; cadmium dichloride [PMID 18560533]; caffeine [PMID 35688186]; coumarin [PMID 35688186]; dicrotophos [PMID 28302478]; dorsomorphin [PMID 27188386]; doxorubicin [PMID 29385562, 29803840]; entinostat [PMID 26272509]; enzyme inhibitor [PMID 23301498]; ethyl methanesulfonate [PMID 23649840]; fulvestrant [PMID 16514628].
MATR3 is affected by gallic acid [PMID 34408198]; geldanamycin [PMID 26705709]; genistein [PMID 20884965]; irinotecan [PMID 18927307]; ivermectin [PMID 32959892]; lead(0) [PMID 28903495]; methyl methanesulfonate [PMID 23649840]; methylmercury chloride [PMID 26272509, 28001369]; ozone [PMID 32699268]; raloxifene hydrochloride [PMID 16514628]; ribonucleotide; succimer [PMID 26378955]; trichostatin A [PMID 26272509, 27188386]; valproic acid [PMID 23179753, 26272509, 27188386]; volatile organic compound [PMID 32699268].